Hippo-YAP signaling pathwayOverview of the Hippo-YAP signaling pathway, including the interactions between MST1/2, LATS1/2, YAP/TAZ, and TEAD
Recent advances in bladder cancer stem cells (BCSCs): A descriptive review of emerging therapeutic targets. Shuai Li, et al. iScience. 2025 Jul 18;28(7). PMC12240100, F6

Hippo-YAP signaling pathwayOverview of the Hippo-YAP signaling pathway, including the interactions between MST1/2, LATS1/2, YAP/TAZ, and TEAD. When the Hippo pathway is activated, YAP/TAZ are phosphorylated and retained in the cytoplasm, inhibiting abnormal proliferation. In pathway dysregulation, YAP/TAZ translocate to the nucleus, promoting tumor initiation and progression.Figure created using BioRender.com

Candidate Homo sapiens genes, from OCR of the figure and alias matching: MOB1A, MOB1B, SAV1, MST1, LATS2, LATS1
